Organism: Mus musculus
Source: PhosphoSitePlus regulatory sites

Modified sites with a known effect (1):
- S46 phosphorylation: NGIIRSQsFAGFSGL | domain PL48 | function: activity, induced | process: autophagy, inhibited | note: inhibits cell death | PMID 30349076

Protein: Ripor2 (RHO family interacting cell polarization regulator 2)
Protein type: Cytoskeletal
UniProt: Q80U16
